dihydroalstonine (cpd38211) in ModelSEED biochemistry

formula C21H23N2O3, charge 1; SMILES COC(=O)C1=CO[C@@H](C)[C@@H]2C[N+]3=CCc4c([nH]c5ccccc45)[C@@H]3C[C@H]12; InChIKey PFIUINHQUIEFCH-DLLGKBFGSA-N

ChEBI 142534

Formed in:
- O2 + Tetrahydroalstonine + reduced [NADPH--hemoprotein reductase] <=> 2 H2O + H+ + dihydroalstonine + oxidized [NADPH--hemoprotein reductase] (rxn54424)
Consumed in:
- Sulfur-Acceptors + dihydroalstonine <=> 3 H+ + Alstonine + Donor-H2 (rxn54425)